Lipoteichoic acid biosynthesis in Ligilactobacillus salivarius DSM 20555 = ATCC 11741
Subsystem of Koduru2022 - Lactobacillus salivarius ATCC 11741 (BioModels MODEL2210190008), a genome-scale metabolic model of Ligilactobacillus salivarius DSM 20555 = ATCC 11741. It holds 4 reactions and 10 genes.

1. LTA lump reaction, EC 2.7.8.18
   sn-Glycerol 3-phosphate + 15 H2O + 0.015 Phosphatidyl glycerol phosphate -> 0.015 Diacylglycerol + glycp_16  (cytoplasm)
   Genes: COBRAProtein578 or COBRAProtein296 or COBRAProtein577

2. 1,2-diacylglycerol 3-glucosyltransferase (LPL specific), EC 2.4.1.157
   0.01 Diacylglycerol + 2 UDPglucose -> 0.01 Diglucosyl-diacylglycerol + 2 H+ + 2 UDP  (cytoplasm)
   Genes: COBRAProtein132 and COBRAProtein131

3. Lipoteichoic acid synthase (LPL specific), EC 2.7.8.20
   0.01 Diglucosyl-diacylglycerol + 0.25 phosphatydiylglycerol -> 0.01 LTA + 0.25 Diacylglycerol  (cytoplasm)
   Genes: COBRAProtein296

4. D-Alanine lipoteichoic acid ligase, EC 6.3.2.16
   0.01 LTA + 25 D-Alanine + 25 ATP -> 0.01 Lipoteichoic acid + 25 ADP + 25 Phosphate  (cytoplasm)
   Genes: COBRAProtein140 and COBRAProtein139 and COBRAProtein138 and COBRAProtein137 and COBRAProtein141